# PtxS regulon

Organism: Burkholderia vietnamiensis G4
Source: RegPrecise 3
Regulator type: Transcription factor
Regulation mode: repressor
Size: 7 genes in 2 operons
Method: comparative genomics reconstruction; positions are relative to the first gene's start codon

Regulated operons:
Operon kguE-kguK-kguT-kguD
  Site: AAATGGAACCGGTTCCATTC at -47 (score 7.1)
  kguE (Bcep1808_1678): Predicted epimerase/isomerase
  kguK (Bcep1808_1677): 2-ketogluconate kinase (EC 2.7.1.13)
  kguT (Bcep1808_1676): 2-ketogluconate transporter
  kguD (Bcep1808_1675): 2-ketogluconate 6-phosphate reductase (EC 1.1.1.43)
Operon gadC-gadB-gadA
  Site: CAATGGAACCGGTTCCATTT at -270 (score 6.8)
  gadC (Bcep1808_4793): Gluconate 2-dehydrogenase (EC 1.1.99.3), membrane-bound, gamma subunit
  gadB (Bcep1808_4794): Gluconate 2-dehydrogenase (EC 1.1.99.3), membrane-bound flavoprotein subunit
  gadA (Bcep1808_4795): Gluconate 2-dehydrogenase (EC 1.1.99.3), membrane-bound, cytochrome c subunit

Biological process: 2-ketogluconate utilization
Effector: 2-keto-D-gluconate
Regulator family: LacI
Regulator locus tag: Bcep1808_1674
Regulog: PtxS - Burkholderia
